SynGO synapse annotation of Ptpro
Organism: Mus musculus
Type: Gene Ontology causal activity model
Rationale: PTPRO was enriched in postsynaptic density fractions. PTPRO colocalized with PSD-95, confirming the postsynaptic localization. 26/01/2018 Pim - Based on the known transmembrane topology of the protein, the "integral component of ... membrane" term was chosen.. Experimental description: Materials and Methods Neuronal culture and artificial synapse formation Cultured neurons were obtained from C57BL/6J mouse hippocampal cells
Gene products: Ptpro

Annotated activities:
1. activity of Ptpro [cell fractionation, cell-based assay, confocal microscopy, immunodetection assay, qualitative western immunoblotting: PMID 28871037]
   occurs in: postsynaptic density membrane [PMID 28871037]